nrp1b (ZFIN:ZDB-GENE-040611-1)
Organism: Danio rerio
Type: Gene Ontology causal activity model

Annotated activities:
- nrp1b acts causally upstream of or within angiogenesis [PMID 16754745]
- nrp1b acts causally upstream of or within sprouting angiogenesis [PMID 25384978]
- nrp1b acts causally upstream of or within regulation of vascular endothelial growth factor receptor signaling pathway [PMID 15305285]
- nrp1b acts causally upstream of or within vasculogenesis [PMID 15305285]
- nrp1b acts causally upstream of or within cerebellum vasculature development [PMID 26483474]
- nrp1b acts causally upstream of or within response to hypoxia [PMID 26681691]
- nrp1b has protein binding; input vegfaa [PMID 15183302]